Transport, extracellular in Homo sapiens (part 7 of 15)
Subsystem of Swainston2016 - Reconstruction of human metabolic network (Recon 2.2) (BioModels MODEL1603150001), a genome-scale metabolic model of Homo sapiens. It holds 1472 reactions and 242 genes.

555. fatty acid electroneutral transport
   sodium(1+) [cytoplasm] + arachidonate [cytoplasm] <-> sodium(1+) [extracellular space] + arachidonate [extracellular space]
   Genes: SLC27A5 [HGNC:10999]
   Evidence: PMID 10479480, 12856180, 15522816
   Note: electroneutral transport NJ

556. fatty acid transport via diffusion
   arachidonate [extracellular space] <-> arachidonate [cytoplasm]
   Genes: SLC27A5 [HGNC:10999]
   Evidence: PMID 11788354, 12864740

557. ATP-binding Cassette (ABC) TCDB:3.A.1.211.1
   H2O [cytoplasm] + ATP(4-) [cytoplasm] + arachidonate [cytoplasm] -> ADP(3-) [cytoplasm] + H+ [cytoplasm] + phosphate [cytoplasm] + arachidonate [extracellular space]
   Genes: ABCA1 [HGNC:29]
   Evidence: PMID 16858612

558. Resistance-Nodulation-Cell Division (RND) TCDB:2.A.60.1.2
   hydrogencarbonate [cytoplasm] + arachidonate [extracellular space] + glutathionate(1-) [cytoplasm] <-> hydrogencarbonate [extracellular space] + arachidonate [cytoplasm] + glutathionate(1-) [extracellular space]
   Genes: SLCO2A1 [HGNC:10955]
   Evidence: PMID 11076394, 11076396, 14579113

559. Resistance-Nodulation-Cell Division (RND) TCDB:2.A.60.1.14
   hydrogencarbonate [cytoplasm] + glutathionate(1-) [cytoplasm] + glycocholate [extracellular space] <-> hydrogencarbonate [extracellular space] + glutathionate(1-) [extracellular space] + glycocholate [cytoplasm]
   Genes: SLCO1A2 [HGNC:10956]
   Evidence: PMID 11076394, 11076396, 14579113

560. glycocholate transport via bicarbonate countertransport
   hydrogencarbonate [cytoplasm] + glycocholate [extracellular space] <-> hydrogencarbonate [extracellular space] + glycocholate [cytoplasm]
   Genes: SLCO1A2 [HGNC:10956] or SLCO1B1 [HGNC:10959] or SLCO1B3 [HGNC:10961]
   Evidence: PMID 12507753, 9007731, 9334206

561. ABC bile acid transporter
   H2O [cytoplasm] + ATP(4-) [cytoplasm] + glycocholate [cytoplasm] -> ADP(3-) [cytoplasm] + H+ [cytoplasm] + phosphate [cytoplasm] + glycocholate [extracellular space]
   Genes: ABCC11 [HGNC:14639] or ABCB11 [HGNC:42] or ABCC3 [HGNC:54]
   Evidence: PMID 12764137, 15537867, 17092765, 21182469, 24653705
   Note: GCHOLAt3 rxn in Recon 1 should be modified for its GPR. It is shown that ABCC11 or MRP8 is not only able to catalyze the ATP-energized transport of cyclic nucleotides but also that it is able to mediate the transport of a range of lipophilic anions, inc

562. glycocholate transport via sodium cotransport
   2 sodium(1+) [extracellular space] + glycocholate [extracellular space] -> 2 sodium(1+) [cytoplasm] + glycocholate [cytoplasm]
   Genes: SLC10A1 [HGNC:10905] or SLC10A2 [HGNC:10906]
   Evidence: PMID 12851823, 7592981, 8132774, 9109432
   Note: electrogenic uptake NJ

563. bile acid intracellular transport
   glycocholate [extracellular space] <-> glycocholate [cytoplasm]
   Note: unknown mechanism, however bile acids need to be secreted out of the cell NJ

564. Na(+)/bile acid cotransporter Active transport
   glycocholate [extracellular space] + Lepidimoide [extracellular space] <-> glycocholate [cytoplasm] + Lepidimoide [cytoplasm]
   Genes: SLC10A1 [HGNC:10905]
   Evidence: PMID 15975683

565. Active transport
   glycochenodeoxycholate [extracellular space] + Lepidimoide [extracellular space] <-> glycochenodeoxycholate [cytoplasm] + Lepidimoide [cytoplasm]
   Evidence: PMID 14716480, 15209530, 15297262, 1599411, 17416343, 9068608

566. bile acid intracellular transport
   glycochenodeoxycholate [extracellular space] <-> glycochenodeoxycholate [cytoplasm]
   Note: unknown mechanism, however bile acids need to be secreted out of the cell NJ

567. ATP-binding Cassette (ABC) TCDB:3.A.1.201.2
   H2O [cytoplasm] + ATP(4-) [cytoplasm] + glycochenodeoxycholate [cytoplasm] -> ADP(3-) [cytoplasm] + H+ [cytoplasm] + phosphate [cytoplasm] + glycochenodeoxycholate [extracellular space]
   Genes: ABCB11 [HGNC:42]
   Evidence: PMID 14716480, 15209530, 15297262, 1599411, 17416343, 9068608

568. Glycoside-Pentoside-Hexuronide (GPH):Cation Symporter TCDB:2.A.28.1.1
   2 sodium(1+) [extracellular space] + glycochenodeoxycholate [extracellular space] -> 2 sodium(1+) [cytoplasm] + glycochenodeoxycholate [cytoplasm]
   Genes: SLC10A1 [HGNC:10905]
   Evidence: PMID 11076396, 11819755, 17404808, 6384004

569. fatty acid electroneutral transport
   sodium(1+) [cytoplasm] + all-cis-docosa-7,10,13,16-tetraenoic acid [cytoplasm] <-> sodium(1+) [extracellular space] + all-cis-docosa-7,10,13,16-tetraenoic acid [extracellular space]
   Genes: SLC27A2 [HGNC:10996] or SLC27A5 [HGNC:10999]
   Evidence: PMID 10479480, 12856180, 15522816
   Note: electroneutral transport NJ

570. fatty acid transport via diffusion
   all-cis-docosa-7,10,13,16-tetraenoic acid [extracellular space] <-> all-cis-docosa-7,10,13,16-tetraenoic acid [cytoplasm]
   Evidence: PMID 11788354, 12864740

571. estrone-3-sulfate transport via sodium cotransport
   2 sodium(1+) [extracellular space] + estrone 3-sulfate(1-) [extracellular space] -> 2 sodium(1+) [cytoplasm] + estrone 3-sulfate(1-) [cytoplasm]
   Genes: SLC10A1 [HGNC:10905]
   Evidence: PMID 12851823, 8132774
   Note: electrogenic uptake NJ

572. estrone 3-sulfate transport via bicarbonate countertransport
   hydrogencarbonate [cytoplasm] + estrone 3-sulfate(1-) [extracellular space] <-> hydrogencarbonate [extracellular space] + estrone 3-sulfate(1-) [cytoplasm]
   Genes: SLCO3A1 [HGNC:10952] or SLCO4A1 [HGNC:10953] or SLCO1A2 [HGNC:10956] or SLCO1B1 [HGNC:10959] or SLCO1B3 [HGNC:10961] or SLCO2B1 [HGNC:10962] or SLCO1C1 [HGNC:13819]
   Evidence: PMID 12507753, 9007731, 9334206

573. Organic anion transporter 5 Utilized transport
   estrone 3-sulfate(1-) [extracellular space] <-> estrone 3-sulfate(1-) [cytoplasm]
   Genes: SLC22A10 [HGNC:18057]
   Evidence: PMID 11023036, 12739169, 12856180, 12883891, 1554704, 18021224, 4553030, 793184, 8725559, 8781017

574. bilirubin transport via bicarbonate countertransport
   hydrogencarbonate [cytoplasm] + bilirubin(2-) [extracellular space] <-> hydrogencarbonate [extracellular space] + bilirubin(2-) [cytoplasm]
   Genes: SLCO1B1 [HGNC:10959]
   Evidence: PMID 10358072, 12507753, 9334206

575. Resistance-Nodulation-Cell Division (RND) TCDB:2.A.60.1.14
   hydrogencarbonate [cytoplasm] + bilirubin(2-) [extracellular space] + glutathionate(1-) [cytoplasm] <-> hydrogencarbonate [extracellular space] + bilirubin(2-) [cytoplasm] + glutathionate(1-) [extracellular space]
   Genes: SLCO1A2 [HGNC:10956]
   Evidence: PMID 11076394, 11076396, 14579113

576. Resistance-Nodulation-Cell Division (RND) TCDB:2.A.60.1.14
   hydrogencarbonate [cytoplasm] + glutathionate(1-) [cytoplasm] + taurocholate [extracellular space] <-> hydrogencarbonate [extracellular space] + glutathionate(1-) [extracellular space] + taurocholate [cytoplasm]
   Genes: SLCO1A2 [HGNC:10956]
   Evidence: PMID 11076394, 11076396, 14579113

577. Resistance-Nodulation-Cell Division (RND) TCDB:2.A.60.1.14
   hydrogencarbonate [cytoplasm] + glutathionate(1-) [cytoplasm] + taurochenodeoxycholate [extracellular space] <-> hydrogencarbonate [extracellular space] + glutathionate(1-) [extracellular space] + taurochenodeoxycholate [cytoplasm]
   Genes: SLCO1A2 [HGNC:10956]
   Evidence: PMID 11076394, 11076396, 14579113

578. Resistance-Nodulation-Cell Division (RND) TCDB:2.A.60.1.14
   hydrogencarbonate [cytoplasm] + glutathionate(1-) [cytoplasm] + L-thyroxine [extracellular space] <-> hydrogencarbonate [extracellular space] + glutathionate(1-) [extracellular space] + L-thyroxine [cytoplasm]
   Genes: SLCO1A2 [HGNC:10956]
   Evidence: PMID 11076394, 11076396, 14579113

579. Resistance-Nodulation-Cell Division (RND) TCDB:2.A.60.1.14
   hydrogencarbonate [cytoplasm] + glutathionate(1-) [cytoplasm] + 3,3',5-triiodo-L-thyronine [extracellular space] <-> hydrogencarbonate [extracellular space] + glutathionate(1-) [extracellular space] + 3,3',5-triiodo-L-thyronine [cytoplasm]
   Genes: SLCO1A2 [HGNC:10956]
   Evidence: PMID 11076394, 11076396, 14579113

580. Resistance-Nodulation-Cell Division (RND) TCDB:2.A.60.1.14
   hydrogencarbonate [cytoplasm] + glutathionate(1-) [cytoplasm] + prostaglandin E2(1-) [extracellular space] <-> hydrogencarbonate [extracellular space] + prostaglandin E2(1-) [cytoplasm] + glutathionate(1-) [extracellular space]
   Genes: SLCO1A2 [HGNC:10956]
   Evidence: PMID 11076394, 11076396, 14579113

581. Resistance-Nodulation-Cell Division (RND) TCDB:2.A.60.1.5
   hydrogencarbonate [cytoplasm] + glutathionate(1-) [cytoplasm] + leukotriene C4(2-) [extracellular space] <-> hydrogencarbonate [extracellular space] + glutathionate(1-) [extracellular space] + leukotriene C4(2-) [cytoplasm]
   Genes: SLCO1B1 [HGNC:10959]
   Evidence: PMID 11076394, 11076396, 14579113

582. Resistance-Nodulation-Cell Division (RND) TCDB:2.A.60.1.5
   hydrogencarbonate [cytoplasm] + glutathionate(1-) [cytoplasm] + leukotriene E4(1-) [extracellular space] <-> hydrogencarbonate [extracellular space] + glutathionate(1-) [extracellular space] + leukotriene E4(1-) [cytoplasm]
   Genes: SLCO1B1 [HGNC:10959]
   Evidence: PMID 11076394, 11076396, 14579113

583. Resistance-Nodulation-Cell Division (RND) TCDB:2.A.60.1.14
   hydrogencarbonate [cytoplasm] + glutathionate(1-) [cytoplasm] + histaminium [extracellular space] <-> hydrogencarbonate [extracellular space] + glutathionate(1-) [extracellular space] + histaminium [cytoplasm]
   Genes: SLCO1A2 [HGNC:10956]
   Evidence: PMID 14579113

584. Resistance-Nodulation-Cell Division (RND) TCDB:2.A.60.1.14
   hydrogencarbonate [cytoplasm] + glutathionate(1-) [cytoplasm] + noradrenaline [extracellular space] <-> hydrogencarbonate [extracellular space] + noradrenaline [cytoplasm] + glutathionate(1-) [extracellular space]
   Genes: SLCO1A2 [HGNC:10956]
   Evidence: PMID 14579113

585. Resistance-Nodulation-Cell Division (RND) TCDB:2.A.60.1.14
   hydrogencarbonate [cytoplasm] + glutathionate(1-) [cytoplasm] + serotonin(1+) [extracellular space] <-> hydrogencarbonate [extracellular space] + serotonin(1+) [cytoplasm] + glutathionate(1-) [extracellular space]
   Genes: SLCO1A2 [HGNC:10956]
   Evidence: PMID 14579113

586. Resistance-Nodulation-Cell Division (RND) TCDB:2.A.60.1.2
   hydrogencarbonate [cytoplasm] + glutathionate(1-) [cytoplasm] + leukotriene D4 [extracellular space] <-> hydrogencarbonate [extracellular space] + glutathionate(1-) [extracellular space] + leukotriene D4 [cytoplasm]
   Genes: SLCO2A1 [HGNC:10955]
   Evidence: PMID 11076394, 11076396, 14579113

587. Resistance-Nodulation-Cell Division (RND) TCDB:2.A.60.1.2
   hydrogencarbonate [cytoplasm] + glutathionate(1-) [cytoplasm] + 20-HETE(1-) [extracellular space] <-> hydrogencarbonate [extracellular space] + glutathionate(1-) [extracellular space] + 20-HETE(1-) [cytoplasm]
   Genes: SLCO2A1 [HGNC:10955]
   Evidence: PMID 11076394, 11076396, 14579113

588. Resistance-Nodulation-Cell Division (RND) TCDB:2.A.60.1.2
   hydrogencarbonate [cytoplasm] + glutathionate(1-) [cytoplasm] + leukotriene A4(1-) [extracellular space] <-> hydrogencarbonate [extracellular space] + leukotriene A4(1-) [cytoplasm] + glutathionate(1-) [extracellular space]
   Genes: SLCO2A1 [HGNC:10955]
   Evidence: PMID 11076394, 11076396, 14579113

589. Resistance-Nodulation-Cell Division (RND) TCDB:2.A.60.1.2
   hydrogencarbonate [cytoplasm] + glutathionate(1-) [cytoplasm] + leukotriene B4(1-) [extracellular space] <-> hydrogencarbonate [extracellular space] + glutathionate(1-) [extracellular space] + leukotriene B4(1-) [cytoplasm]
   Genes: SLCO2A1 [HGNC:10955]
   Evidence: PMID 11076394, 11076396, 14579113

590. Resistance-Nodulation-Cell Division (RND) TCDB:2.A.60.1.2
   hydrogencarbonate [cytoplasm] + glutathionate(1-) [cytoplasm] + leukotriene F4 [extracellular space] <-> hydrogencarbonate [extracellular space] + glutathionate(1-) [extracellular space] + leukotriene F4 [cytoplasm]
   Genes: SLCO2A1 [HGNC:10955]
   Evidence: PMID 11076394, 11076396, 14579113

591. Resistance-Nodulation-Cell Division (RND) TCDB:2.A.60.1.2
   hydrogencarbonate [cytoplasm] + glutathionate(1-) [cytoplasm] + prostaglandin A1(1-) [extracellular space] <-> hydrogencarbonate [extracellular space] + glutathionate(1-) [extracellular space] + prostaglandin A1(1-) [cytoplasm]
   Genes: SLCO2A1 [HGNC:10955]
   Evidence: PMID 11076394, 11076396, 14579113

592. Organic anion transporter 5 Utilized transport
   prostaglandin A1(1-) [extracellular space] <-> prostaglandin A1(1-) [cytoplasm]
   Genes: SLC22A10 [HGNC:18057]
   Evidence: PMID 11023036, 12739169, 12856180, 12883891, 1554704, 18021224, 4553030, 793184, 8725559, 8781017

593. Resistance-Nodulation-Cell Division (RND) TCDB:2.A.60.1.2
   hydrogencarbonate [cytoplasm] + glutathionate(1-) [cytoplasm] + prostaglandin A2 [extracellular space] <-> hydrogencarbonate [extracellular space] + glutathionate(1-) [extracellular space] + prostaglandin A2 [cytoplasm]
   Genes: SLCO2A1 [HGNC:10955]
   Evidence: PMID 11076394, 11076396, 14579113

594. Organic anion transporter 5 Utilized transport
   prostaglandin A2 [extracellular space] <-> prostaglandin A2 [cytoplasm]
   Genes: SLC22A10 [HGNC:18057]
   Evidence: PMID 11023036, 12739169, 12856180, 12883891, 1554704, 18021224, 4553030, 793184, 8725559, 8781017

595. Resistance-Nodulation-Cell Division (RND) TCDB:2.A.60.1.2
   hydrogencarbonate [cytoplasm] + glutathionate(1-) [cytoplasm] + prostaglandin B1 [extracellular space] <-> hydrogencarbonate [extracellular space] + glutathionate(1-) [extracellular space] + prostaglandin B1 [cytoplasm]
   Genes: SLCO2A1 [HGNC:10955]
   Evidence: PMID 11076394, 11076396, 14579113

596. Organic anion transporter 5 Utilized transport
   prostaglandin B1 [extracellular space] <-> prostaglandin B1 [cytoplasm]
   Genes: SLC22A10 [HGNC:18057]
   Evidence: PMID 11023036, 12739169, 12856180, 12883891, 1554704, 18021224, 4553030, 793184, 8725559, 8781017

597. Resistance-Nodulation-Cell Division (RND) TCDB:2.A.60.1.2
   hydrogencarbonate [cytoplasm] + glutathionate(1-) [cytoplasm] + prostaglandin B2 [extracellular space] <-> hydrogencarbonate [extracellular space] + glutathionate(1-) [extracellular space] + prostaglandin B2 [cytoplasm]
   Genes: SLCO2A1 [HGNC:10955]
   Evidence: PMID 11076394, 11076396, 14579113

598. Organic anion transporter 5 Utilized transport
   prostaglandin B2 [extracellular space] <-> prostaglandin B2 [cytoplasm]
   Genes: SLC22A10 [HGNC:18057]
   Evidence: PMID 11023036, 12739169, 12856180, 12883891, 1554704, 18021224, 4553030, 793184, 8725559, 8781017

599. Resistance-Nodulation-Cell Division (RND) TCDB:2.A.60.1.2
   hydrogencarbonate [cytoplasm] + glutathionate(1-) [cytoplasm] + prostaglandin C1(1-) [extracellular space] <-> hydrogencarbonate [extracellular space] + glutathionate(1-) [extracellular space] + prostaglandin C1(1-) [cytoplasm]
   Genes: SLCO2A1 [HGNC:10955]
   Evidence: PMID 11076394, 11076396, 14579113

600. Organic anion transporter 5 Utilized transport
   prostaglandin C1(1-) [extracellular space] <-> prostaglandin C1(1-) [cytoplasm]
   Genes: SLC22A10 [HGNC:18057]
   Evidence: PMID 11023036, 12739169, 12856180, 12883891, 1554704, 18021224, 4553030, 793184, 8725559, 8781017

601. Resistance-Nodulation-Cell Division (RND) TCDB:2.A.60.1.2
   hydrogencarbonate [cytoplasm] + glutathionate(1-) [cytoplasm] + prostaglandin C2 [extracellular space] <-> hydrogencarbonate [extracellular space] + glutathionate(1-) [extracellular space] + prostaglandin C2 [cytoplasm]
   Genes: SLCO2A1 [HGNC:10955]
   Evidence: PMID 11076394, 11076396, 14579113

602. Organic anion transporter 5 Utilized transport
   prostaglandin C2 [extracellular space] <-> prostaglandin C2 [cytoplasm]
   Genes: SLC22A10 [HGNC:18057]
   Evidence: PMID 11023036, 12739169, 12856180, 12883891, 1554704, 18021224, 4553030, 793184, 8725559, 8781017

603. Resistance-Nodulation-Cell Division (RND) TCDB:2.A.60.1.2
   hydrogencarbonate [cytoplasm] + glutathionate(1-) [cytoplasm] + prostaglandin D1 [extracellular space] <-> hydrogencarbonate [extracellular space] + glutathionate(1-) [extracellular space] + prostaglandin D1 [cytoplasm]
   Genes: SLCO2A1 [HGNC:10955]
   Evidence: PMID 11076394, 11076396, 14579113

604. Organic anion transporter 5 Utilized transport
   prostaglandin D1 [extracellular space] <-> prostaglandin D1 [cytoplasm]
   Genes: SLC22A10 [HGNC:18057]
   Evidence: PMID 11023036, 12739169, 12856180, 12883891, 1554704, 18021224, 4553030, 793184, 8725559, 8781017

605. Resistance-Nodulation-Cell Division (RND) TCDB:2.A.60.1.2
   hydrogencarbonate [cytoplasm] + glutathionate(1-) [cytoplasm] + prostaglandin D2(1-) [extracellular space] <-> hydrogencarbonate [extracellular space] + glutathionate(1-) [extracellular space] + prostaglandin D2(1-) [cytoplasm]
   Genes: SLCO2A1 [HGNC:10955]
   Evidence: PMID 11076394, 11076396, 14579113

606. Resistance-Nodulation-Cell Division (RND) TCDB:2.A.60.1.2
   hydrogencarbonate [cytoplasm] + glutathionate(1-) [cytoplasm] + prostaglandin D3 [extracellular space] <-> hydrogencarbonate [extracellular space] + glutathionate(1-) [extracellular space] + prostaglandin D3 [cytoplasm]
   Genes: SLCO2A1 [HGNC:10955]
   Evidence: PMID 11076394, 11076396, 14579113

607. Organic anion transporter 5 Utilized transport
   prostaglandin D3 [extracellular space] <-> prostaglandin D3 [cytoplasm]
   Genes: SLC22A10 [HGNC:18057]
   Evidence: PMID 11023036, 12739169, 12856180, 12883891, 1554704, 18021224, 4553030, 793184, 8725559, 8781017

608. Resistance-Nodulation-Cell Division (RND) TCDB:2.A.60.1.2
   hydrogencarbonate [cytoplasm] + glutathionate(1-) [cytoplasm] + prostaglandin E1(1-) [extracellular space] <-> hydrogencarbonate [extracellular space] + prostaglandin E1(1-) [cytoplasm] + glutathionate(1-) [extracellular space]
   Genes: SLCO2A1 [HGNC:10955]
   Evidence: PMID 11076394, 11076396, 14579113

609. Resistance-Nodulation-Cell Division (RND) TCDB:2.A.60.1.2
   hydrogencarbonate [cytoplasm] + glutathionate(1-) [cytoplasm] + prostaglandin E3 [extracellular space] <-> hydrogencarbonate [extracellular space] + glutathionate(1-) [extracellular space] + prostaglandin E3 [cytoplasm]
   Genes: SLCO2A1 [HGNC:10955]
   Evidence: PMID 11076394, 11076396, 14579113

610. Organic anion transporter 5 Utilized transport
   prostaglandin E3 [extracellular space] <-> prostaglandin E3 [cytoplasm]
   Genes: SLC22A10 [HGNC:18057]
   Evidence: PMID 11023036, 12739169, 12856180, 12883891, 1554704, 18021224, 4553030, 793184, 8725559, 8781017

611. Resistance-Nodulation-Cell Division (RND) TCDB:2.A.60.1.2
   hydrogencarbonate [cytoplasm] + glutathionate(1-) [cytoplasm] + prostaglandin F1alpha [extracellular space] <-> hydrogencarbonate [extracellular space] + glutathionate(1-) [extracellular space] + prostaglandin F1alpha [cytoplasm]
   Genes: SLCO2A1 [HGNC:10955]
   Evidence: PMID 11076394, 11076396, 14579113

612. Organic anion transporter 5 Utilized transport
   prostaglandin F1alpha [extracellular space] <-> prostaglandin F1alpha [cytoplasm]
   Genes: SLC22A10 [HGNC:18057]
   Evidence: PMID 11023036, 12739169, 12856180, 12883891, 1554704, 18021224, 4553030, 793184, 8725559, 8781017

613. Resistance-Nodulation-Cell Division (RND) TCDB:2.A.60.1.2
   hydrogencarbonate [cytoplasm] + glutathionate(1-) [cytoplasm] + prostaglandin F2alpha(1-) [extracellular space] <-> hydrogencarbonate [extracellular space] + prostaglandin F2alpha(1-) [cytoplasm] + glutathionate(1-) [extracellular space]
   Genes: SLCO2A1 [HGNC:10955]
   Evidence: PMID 11076394, 11076396, 14579113

614. Resistance-Nodulation-Cell Division (RND) TCDB:2.A.60.1.2
   hydrogencarbonate [cytoplasm] + glutathionate(1-) [cytoplasm] + prostaglandin F2beta [extracellular space] <-> hydrogencarbonate [extracellular space] + glutathionate(1-) [extracellular space] + prostaglandin F2beta [cytoplasm]
   Genes: SLCO2A1 [HGNC:10955]
   Evidence: PMID 11076394, 11076396, 14579113

615. Organic anion transporter 5 Utilized transport
   prostaglandin F2beta [extracellular space] <-> prostaglandin F2beta [cytoplasm]
   Genes: SLC22A10 [HGNC:18057]
   Evidence: PMID 11023036, 12739169, 12856180, 12883891, 1554704, 18021224, 4553030, 793184, 8725559, 8781017

616. Resistance-Nodulation-Cell Division (RND) TCDB:2.A.60.1.2
   hydrogencarbonate [cytoplasm] + glutathionate(1-) [cytoplasm] + prostaglandin G2 [extracellular space] <-> hydrogencarbonate [extracellular space] + glutathionate(1-) [extracellular space] + prostaglandin G2 [cytoplasm]
   Genes: SLCO2A1 [HGNC:10955]
   Evidence: PMID 11076394, 11076396, 14579113

617. Organic anion transporter 5 Utilized transport
   prostaglandin G2 [extracellular space] <-> prostaglandin G2 [cytoplasm]
   Genes: SLC22A10 [HGNC:18057]
   Evidence: PMID 11023036, 12739169, 12856180, 12883891, 1554704, 18021224, 4553030, 793184, 8725559, 8781017

618. Resistance-Nodulation-Cell Division (RND) TCDB:2.A.60.1.2
   hydrogencarbonate [cytoplasm] + glutathionate(1-) [cytoplasm] + prostaglandin H2(1-) [extracellular space] <-> hydrogencarbonate [extracellular space] + glutathionate(1-) [extracellular space] + prostaglandin H2(1-) [cytoplasm]
   Genes: SLCO2A1 [HGNC:10955]
   Evidence: PMID 11076394, 11076396, 14579113

619. Resistance-Nodulation-Cell Division (RND) TCDB:2.A.60.1.2
   hydrogencarbonate [cytoplasm] + glutathionate(1-) [cytoplasm] + prostaglandin I2(1-) [extracellular space] <-> hydrogencarbonate [extracellular space] + glutathionate(1-) [extracellular space] + prostaglandin I2(1-) [cytoplasm]
   Genes: SLCO2A1 [HGNC:10955]
   Evidence: PMID 11076394, 11076396, 14579113

620. dehydroepiandrosterone sulfate transport via bicarbonate countertransport
   hydrogencarbonate [cytoplasm] + dehydroepiandrosterone sulfate(1-) [extracellular space] <-> hydrogencarbonate [extracellular space] + dehydroepiandrosterone sulfate(1-) [cytoplasm]
   Genes: SLCO1A2 [HGNC:10956] or SLCO1B1 [HGNC:10959] or SLCO1B3 [HGNC:10961] or SLCO2B1 [HGNC:10962]
   Evidence: PMID 12507753, 9007731, 9334206

621. dheas intracellular transport
   dehydroepiandrosterone sulfate(1-) [endoplasmic reticulum] <-> dehydroepiandrosterone sulfate(1-) [cytoplasm]
   Note: specific mechanism not known NJ

622. Organic anion transporter 5 Utilized transport
   dehydroepiandrosterone sulfate(1-) [extracellular space] <-> dehydroepiandrosterone sulfate(1-) [cytoplasm]
   Genes: SLC22A10 [HGNC:18057]
   Evidence: PMID 11023036, 12739169, 12856180, 12883891, 1554704, 18021224, 4553030, 793184, 8725559, 8781017

623. estradiol glucuronide transport via bicarbonate countertransport
   hydrogencarbonate [cytoplasm] + 17beta-estradiol 3-glucosiduronic acid [extracellular space] <-> hydrogencarbonate [extracellular space] + 17beta-estradiol 3-glucosiduronic acid [cytoplasm]
   Genes: SLCO4A1 [HGNC:10953] or SLCO1A2 [HGNC:10956] or SLCO1B1 [HGNC:10959] or SLCO1B3 [HGNC:10961] or SLCO1C1 [HGNC:13819]
   Evidence: PMID 12507753, 9007731, 9334206

624. leukotriene C4 transport via bicarbonate countertransport
   hydrogencarbonate [cytoplasm] + leukotriene C4(2-) [extracellular space] <-> hydrogencarbonate [extracellular space] + leukotriene C4(2-) [cytoplasm]
   Genes: SLCO1B1 [HGNC:10959] or SLCO1B3 [HGNC:10961]
   Evidence: PMID 10358072, 12507753, 9334206

625. prostaglandin transport via bicarbonate countertransport
   hydrogencarbonate [cytoplasm] + prostaglandin D2(1-) [extracellular space] <-> hydrogencarbonate [extracellular space] + prostaglandin D2(1-) [cytoplasm]
   Genes: SLCO2A1 [HGNC:10955]
   Evidence: PMID 12507753, 8787677, 9334206

626. prostaglandin transport via bicarbonate countertransport
   hydrogencarbonate [cytoplasm] + prostaglandin E1(1-) [extracellular space] <-> hydrogencarbonate [extracellular space] + prostaglandin E1(1-) [cytoplasm]
   Genes: SLCO2A1 [HGNC:10955]
   Evidence: PMID 12507753, 8787677, 9334206

627. prostaglandin transport via bicarbonate countertransport
   hydrogencarbonate [cytoplasm] + prostaglandin E2(1-) [extracellular space] <-> hydrogencarbonate [extracellular space] + prostaglandin E2(1-) [cytoplasm]
   Genes: SLCO3A1 [HGNC:10952] or SLCO4A1 [HGNC:10953] or SLCO2A1 [HGNC:10955] or SLCO1A2 [HGNC:10956]
   Evidence: PMID 12507753, 8787677, 9334206

628. Prostaglandin H2 transport
   hydrogencarbonate [cytoplasm] + prostaglandin H2(1-) [extracellular space] <-> hydrogencarbonate [extracellular space] + prostaglandin H2(1-) [cytoplasm]
   Evidence: PMID 12827517, 12883891, 9187257

629. Prostaglandin I2 transport
   hydrogencarbonate [cytoplasm] + prostaglandin I2(1-) [extracellular space] <-> hydrogencarbonate [extracellular space] + prostaglandin I2(1-) [cytoplasm]
   Evidence: PMID 12827517, 12883891, 9187257

630. taurocholate transport via bicarbonate countertransport
   hydrogencarbonate [cytoplasm] + taurocholate [extracellular space] <-> hydrogencarbonate [extracellular space] + taurocholate [cytoplasm]
   Genes: SLCO4A1 [HGNC:10953] or SLCO1A2 [HGNC:10956] or SLCO1B1 [HGNC:10959] or SLCO1B3 [HGNC:10961]
   Evidence: PMID 12507753, 9007731, 9334206

631. T4 transport via bicarbonate countertransport
   hydrogencarbonate [cytoplasm] + L-thyroxine [extracellular space] <-> hydrogencarbonate [extracellular space] + L-thyroxine [cytoplasm]
   Genes: SLCO4A1 [HGNC:10953] or SLCO1A2 [HGNC:10956] or SLCO1B1 [HGNC:10959] or SLCO1C1 [HGNC:13819]
   Evidence: PMID 12507753, 9007731, 9334206

632. T3 transport via bicarbonate countertransport
   hydrogencarbonate [cytoplasm] + 3,3',5-triiodo-L-thyronine [extracellular space] <-> hydrogencarbonate [extracellular space] + 3,3',5-triiodo-L-thyronine [cytoplasm]
   Genes: SLCO4A1 [HGNC:10953] or SLCO1A2 [HGNC:10956] or SLCO1B1 [HGNC:10959] or SLCO1B3 [HGNC:10961] or SLCO1C1 [HGNC:13819]
   Evidence: PMID 12507753, 9007731, 9334206

633. Anion Exchanger (AE) TCDB:2.A.31.2.8
   hydrogencarbonate [extracellular space] + 2 sodium(1+) [extracellular space] -> hydrogencarbonate [cytoplasm] + 2 sodium(1+) [cytoplasm]
   Genes: SLC4A5 [HGNC:18168]
   Evidence: PMID 14722772

634. oxalate transport via bicarbonate countertransport
   2 hydrogencarbonate [cytoplasm] + oxalate(2-) [extracellular space] -> 2 hydrogencarbonate [extracellular space] + oxalate(2-) [cytoplasm]
   Genes: SLC26A1 [HGNC:10993] or SLC26A2 [HGNC:10994] or SLC26A3 [HGNC:3018]
   Evidence: PMID 12759755

635. bicarbonate transport (Na/HCO3 cotransport)
   hydrogencarbonate [extracellular space] + sodium(1+) [extracellular space] <-> hydrogencarbonate [cytoplasm] + sodium(1+) [cytoplasm]
   Genes: SLC4A7 [HGNC:11033]
   Evidence: PMID 10993873, 14722772

636. sulfate transport via bicarbonate countertransport
   2 hydrogencarbonate [cytoplasm] + sulfate [extracellular space] -> 2 hydrogencarbonate [extracellular space] + sulfate [cytoplasm]
   Genes: SLC26A1 [HGNC:10993] or SLC26A2 [HGNC:10994] or SLC26A7 [HGNC:14467] or SLC26A8 [HGNC:14468] or SLC26A9 [HGNC:14469] or SLC26A11 [HGNC:14471] or SLC26A3 [HGNC:3018]
   Evidence: PMID 12759755

637. Bicarbonate transport (Na/HCO3 1:3 cotransport)
   3 hydrogencarbonate [extracellular space] + sodium(1+) [extracellular space] <-> 3 hydrogencarbonate [cytoplasm] + sodium(1+) [cytoplasm]
   Genes: SLC4A4 [HGNC:11030]
   Evidence: PMID 11875267
   Note: Na/hco3 co-transporter, expressed at the basolateral side, meant for uptake of hco3, expressed highly in the intestine (NBC1).

638. fatty acid electroneutral transport
   sodium(1+) [cytoplasm] + (4Z,7Z,10Z,13Z,16Z,19Z)-docosahexaenoate [cytoplasm] <-> sodium(1+) [extracellular space] + (4Z,7Z,10Z,13Z,16Z,19Z)-docosahexaenoate [extracellular space]
   Genes: SLC27A2 [HGNC:10996] or SLC27A5 [HGNC:10999]
   Evidence: PMID 10479480, 12856180, 15522816
   Note: electroneutral transport NJ

639. fatty acid transport via diffusion
   (4Z,7Z,10Z,13Z,16Z,19Z)-docosahexaenoate [extracellular space] <-> (4Z,7Z,10Z,13Z,16Z,19Z)-docosahexaenoate [cytoplasm]
   Evidence: PMID 11788354, 12864740

640. fatty acid electroneutral transport
   sodium(1+) [cytoplasm] + lignocerate [cytoplasm] <-> sodium(1+) [extracellular space] + lignocerate [extracellular space]
   Genes: SLC27A2 [HGNC:10996] or SLC27A5 [HGNC:10999]
   Evidence: PMID 10479480, 12856180, 15522816
   Note: electroneutral transport NJ

641. fatty acid electroneutral transport
   sodium(1+) [cytoplasm] + (15Z)-tetracosenoate [cytoplasm] <-> sodium(1+) [extracellular space] + (15Z)-tetracosenoate [extracellular space]
   Genes: SLC27A2 [HGNC:10996] or SLC27A5 [HGNC:10999]
   Evidence: PMID 10479480, 12856180, 15522816
   Note: electroneutral transport NJ

642. D-fructose transport  via sodium cotransport
   sodium(1+) [extracellular space] + D-fructose [extracellular space] <-> sodium(1+) [cytoplasm] + D-fructose [cytoplasm]
   Genes: SLC5A9 [HGNC:22146] or SLC5A10 [HGNC:23155]
   Evidence: PMID 21527736, 22212718, 24653705
   Note: FRUt4 reaction in recon 1 needs to be updated for GPR. Role of SGLT-5 in glucose reabsorption is minor in comparison to SGLT-2 and SGLT-1. We have characterised hSGLT-5 as a kidney-specific, sodium-dependent mannose and fructose co-transporter. Substrat

643. D-fructose transport in via uniport
   D-fructose [extracellular space] <-> D-fructose [cytoplasm]
   Genes: SLC2A2 [HGNC:11006] or SLC2A5 [HGNC:11010] or SLC2A7 [HGNC:13445] or SLC2A8 [HGNC:13812] or SLC2A11 [HGNC:14239]
   Evidence: PMID 10821868, 10860996, 11583593, 11780753, 11882499, 12135767, 12750891, 15033637, 1634504, 1695905, 1701966, 2182619, 3399500, 8419132, 9770484

644. galactose transport via sodium symport
   sodium(1+) [extracellular space] + D-galactose [extracellular space] <-> sodium(1+) [cytoplasm] + D-galactose [cytoplasm]
   Genes: SLC5A2 [HGNC:11037] or SLC5A9 [HGNC:22146] or SLC5A10 [HGNC:23155]
   Evidence: PMID 20980548, 21527736, 22212718, 24653705
   Note: GALt4 in recon 1 needs to be modified for GPRs. Unlike in hSGLT1, D-galactose is a poor substrate for hSGLT2 with a K0.5 of 100 mM. Main trnasporter in kidney for re-absoprtion of sugars. GALt4 reaction in recon 1 needs to be updated for GPR. Role of